Olfr1022 (MGI:MGI:3030856)
Organism: Mus musculus
Type: Gene Ontology causal activity model

Annotated activities:
- Or5m10b acts causally upstream of or within G protein-coupled receptor signaling pathway [PMID 14611657]
- Or5m10b acts causally upstream of or within sensory perception of smell [PMID 14611657]
- Or5m10b has olfactory receptor activity [PMID 14611657]
Other statements:
- Or5m10b (located in membrane) [PMID 14611657]